MNXR178827: TRANS-RXNAVI-26524.ce.brachyexp.6-KESTOSE_6-KESTOSE

Reaction: PMF [side 1] + 6-kestotriose [side 1] = PMF [side 2] + 6-kestotriose [side 2]
Mass and charge balanced. Transport between compartments.
Compounds:
- PMF (MNXM01; mnx:PMF), H, charge 1, SMILES [H+]
- 6-kestotriose (MNXM733775; chebi:64833), C18H32O16, charge 0, SMILES OC[C@H]1O[C@@](CO)(OC[C@H]2O[C@@](CO)(O[C@H]3O[C@H](CO)[C@@H](O)[C@H](O)[C@H]3O)[C@@H](O)[C@@H]2O)[C@@H](O)[C@@H]1O

The same reaction in each source database:
- ModelSEED rxn29537 (TRANS-RXNAVI-26524.ce.brachyexp.6-KESTOSE_6-KESTOSE): H+ [outside] + Levan n [outside] = H+ [inside] + Levan n [inside]
